7-cyano-7-deazaguanine biosynthesis in Prochlorococcus marinus (strain MIT 9303)

Class: Purine metabolism

Member: 7-cyano-7-deazaguanine synthase, gene queC (P9303_29671), UniProt A2CDY7, EC 6.3.4.20
  7-carboxy-7-carbaguanine + NH4(+) + 2 ATP => 7-cyano-7-carbaguanine + 2 AMP + 2 diphosphate + 2 H(+) [RHEA:27982]
  7-carboxy-7-carbaguanine + ATP + H(+) => 7-carboxyadenylyl-7-carbaguanine + diphosphate [RHEA:85175]
  7-carboxyadenylyl-7-carbaguanine + NH4(+) => 7-amido-7-carbaguanine + AMP + 2 H(+) [RHEA:85179]
  7-amido-7-carbaguanine + ATP => 7-iminomethyladenylyl-7-carbaguanine + diphosphate [RHEA:85183]
  7-iminomethyladenylyl-7-carbaguanine => 7-cyano-7-carbaguanine + AMP + H(+) [RHEA:85187]
  Cofactors: Zn(2+)
  Function: Catalyzes the ATP-dependent conversion of 7-carboxy-7-deazaguanine (CDG) to 7-cyano-7-deazaguanine (preQ(0)).
  Evidence for the pathway: by sequence model
